Class: enzyme

Members:
- CTP synthase 1: CTPS1 (CTP synthase 1)
- CTP synthase 2: CTPS2 (CTP synthase 2)
- dihydropyrimidine dehydrogenase: DPYD (dihydropyrimidine dehydrogenase)

Target family: Nucleotide turnover